hexanoyl-coenzyme A
Mus musculus, Comparative Toxicogenomics Database, MeSH C044181

Effects on cell and tissue processes:
- [Salicylic Acid results in decreased butyrate-CoA ligase activity] which results in decreased chemical synthesis of hexanoyl-coenzyme A, in Liver, Mitochondria (PMID 19391105)
